# The 5 TMS Uncharacterized Archaeal/Bacterial Protein-13 (UABP13) Family (TC 9.B.402)

Transporter Classification Database family. Class 9: Incompletely Characterized Transport Systems; subclass 9.B: Putative transport proteins.

The 5 TMS Uncharacterized Archaeal/Bacterial Protein-13 (UABP13) Family

The protein members of this family have 5 TMS with a size of about 150 - 200 aas.